Caption: Interleukin (IL)-6 signals through a receptor composed of a 130-kDa (gp130) protein subunit. Binding of IL-6 to its receptor initiates cellular events, including activation of Janus kinases (JAK) and signal transducers and activators of transcription (STAT). JAK inhibitors interfere with JAK/STAT signalling. Tofacitinib is a JAK inhibitor approved recently by the Food and Drug Administration (FDA) for the treatment of RA. Phosphorylated STAT-3 forms a dimer and translocates into the nucleus to activate the transcription of genes containing STAT response elements. STAT is essential for gp130-mediated cell survival. This signalling pathway induces B cells to differentiate into antibody-forming cells (plasma cells).
Paper: The effect of targeted rheumatoid arthritis therapies on anti-citrullinated protein autoantibody levels and B cell responses. S Modi, et al. Clin Exp Immunol. 2013 Jul;173(1):8-17. PMC3694530, F2
Pathway figure: Interleukin (IL)-6 signals through a receptor composed of a 130-kDa (gp130) protein subunit
